pulcherriminic acid, pulcherrimin, cyclodileucine, compound 3 biosynthetic gene cluster from Metschnikowia aff. pulcherrima (MIBiG BGC0002321)

Organism: Metschnikowia aff. pulcherrima (NCBI taxon 2163413)
Biosynthetic class: other
Locus: CP034458.1, positions 1429481-1436146. Evidence linking the locus to the compound: Gene expression correlated with compound production
Annotation: completeness unknown, quality questionable.

Compounds
- pulcherriminic acid: SMILES CC(C)CC1=C(O)N(=O)=C(CC(C)C)C(O)=N1=O; database ids npatlas:NPA012181
- pulcherrimin: SMILES CC(C)CC1=C(O)[N+](O)=C(CC(C)C)C(O)=[N+]1O.[Fe].[Fe]; database ids pubchem:70698372, npatlas:NPA033322
- cyclodileucine: SMILES O=C(C(CC(C)C)N1)NC(CC(C)C)C1=O
- compound 3: SMILES O=C(C(CC(C)C)N1O)N(O)C(CC(C)C)C1=O

Genes, in cluster order
- MPUL0C04960 (METSCH_C04960, QBM88525.1): Pul3
- MPUL0C04970 (METSCH_C04970, QBM88526.1): Pul4
- MPUL0C04980 (METSCH_C04980, QBM88527.1): Pul2. predicted role: biosynthetic, additional; domains p450
- MPUL0C04990 (METSCH_C04990, QBM88528.1): Pul1

References: PMID 31081214, doi:10.1111/mmi.14272